Microbiota-derived tryptophan metabolites in vascular inflammation and cardiovascular disease
Microbiota-derived tryptophan metabolites in vascular inflammation and cardiovascular disease. Nadja Paeslack, et al. Amino Acids. 2022;54(10):1339-1356. PMC9641817, F4

Dysbalance in tryptophan (Trp) metabolism promotes atherosclerosis. Gut dysbiosis increases the production of indoxyl sulfate which may contribute to atherogenesis. Absence of microbiota promotes Trp involvement in the kynurenine pathway. BMDMs process Trp via IDO1 into Kyn metabolites. The decreased release of IL-10 has a pro-atherogenic effect. Accumulation of CD4+ T cells is crucial for the progression of atherosclerosis and is promoted by Trp. pDCs are known for their protective role in atherosclerosis by inhibiting CD4+ T cell proliferation. Abbreviations: BMDM bone marrow-derived macrophage, CD cluster of differentiation, IDO1 indolamine-2,3-dioxygenase-1, IL interleukin, Kyn kynurenine, pDC plasmacytoid dendritic cell, Trp tryptophan

Candidate Homo sapiens genes, from OCR of the figure and alias matching: PDC, IDO1, CD4
